Paraquat (part 1 of 11)
Mus musculus, Comparative Toxicogenomics Database, MeSH D010269

Paraquat results in increased expression of mRNA:
- Ada, Aff1, Agfg2, Angptl4, Arl4d, Bbox1, Carhsp1, Cavin2, Cebpd, Chrac1, Cirbp, Cmtm3, Col4a1, Ctla2a, Cul2, Ddc, Ddit4, Dio2, Errfi1, Foxo1, Gnmt, Hif3a, Hmgb2, Hr, Kcna5, Klf15, Lcn2, Limd2, Lpp, Lrg1, Mast3, Mertk, Mrpl15, Mxd4, Nde1, Nfkbia, Nrros, Pcolce2, Pglyrp1, Pnpla2, Pnpla7, Polr3e, Ppp1r3c, Prodh, Prr15, Psmf1, Ramp2, Rhoj, Rhou, Sgk3, Sh2b2, Slc25a13, Slc2a1, Snhg1, Sox4, Spns2, Spsb1, Stxbp3, Sult1a1, Tgm2, Thbs3, Tiparp, Trp53inp1, Tsc22d3, Txnip, Ucp2, Vasn, Xdh, Xpa, Zbtb16, Zfp810, Znfx1, Zscan21 (PMID 21463325)
- Abhd17b, Adprh, Ak1, Alkbh8, Atf4, Atg4b, Atp1a2, Atp6v0e2, Bckdhb, Bop1, Cdc40, Clpx, Cmpk2, Creb3, Csf1r, Cul1, Cyb5a, Cyp26b1, Cyp2j9, Dok4, Dyrk1a, Elp1, Epn2, Ergic2, Ermp1, Fabp5, Gart, Glrx2, Gopc, Hprt1, Hsd17b12, Igf2, Map3k7, Mecp2, Mgp, Mgrn1, Mmp17, Msrb1, Nat14, Ndst1, Ndufaf1, Ndufc2, Ndufs7, Ndufv2, Pdgfra, Pdia3, Phka1, Ppp2r2a, Prkar1b, Prpf6, Rbp1, Rbx1, Rundc3b, Scd1, Sdhd, Sharpin, Slc11a1, Slc6a11, Sorbs1, Sox8, Sprn, Stam2, Tcof1, Terf2, Thbd, Tmem198, Trib2, Ube2z, Uchl5, Utp11, Wnk1, Zmiz2 (PMID 21371552)
- Adam22, Ago3, Ahnak, Atp8a2, Bicd1, Cacna1e, Ccdc88a, Ccl19, CCL21, Ccl21a, Ccl21d, Cep290, Dgkh, Dgki, Dip2b, Erbb4, Etl4, Fat3, Grin2a, Grin2b, Inhba, Itgb8, Kcna2, Kcnh7, Kcnj6, Kcnma1, Kif1b, Klhl15, Lamc2, Lifr, Lrp1b, Lrp4, Mboat2, Mrtfb, Muc6, Nfat5, Nfib, Nipbl, Nps, Plce1, Rock1, Ryr2, Sacs, Ston2, Strbp, Tbck, Tenm1, Trpm3, Ubxn7, Unc13c, Utp14b, Zbtb44, Zhx3 (PMID 22563483)
- Abcg2, Aldh1a1, Aqp1, Art3, Atf3, Bcl2l1, Btg2, Ccn1, Ccn2, Cdkn1a, Cebpb, Cyth3, Dusp1, Eif4ebp1, Fkbp5, Gabarapl1, Gadd45a, Gadd45b, Gadd45g, Gpx1, Gsta3, Herpud1, Hpcal1, Junb, Mafk, Map3k6, Mbd1, Mt1, Mt2, Myc, Ndrg1, Nr4a1, Nt5e, Pdk4, Per1, Pik3r1, Plin4, Plscr2, Prdx4, Rasd1, Rit1, Serinc3, Sesn1, Sf3b1, Sgk1, Smad1, Sod1, Sox17, Sqstm1, Ubc, Xirp1, Zfp36 (PMID 12595580)
- Alox12b, Alox5, Alox8, Cd14, Cdkn2c, H3c3, Il1rl1, Il1rn, Il36b, Il36g, Il36rn, Map2k3, Mapk13, Myd88, Pla2g4b, Pla2g4d, Pla2g4e, Pla2g4f, Plb1, Plk3, Ppp2r2c, Ptges, Rb1, Rps6ka5, Rps6ka6, Trp53 (PMID 28012437)
- Csf2, Ifna4, Il17b, Il17c, Il17f, Il1a, Il2, Il20, Il21, Il24, Il25, Il27, Il3, Il36a, Il9, Tnfsf10, Tnfsf12, Tnfsf14, Tnfsf4, Tnfsf8, Tnfsf9 (PMID 22938100)
- Acta2, Casp3, Col1a1, Eln, Fasl, Fn1, Gclc, Il13, Il6, Lpin2, Mmp12, Mmp1a, Mmp3, Mmp8, Mmp9, Nos2, Timp1, Txn1 (PMID 17215068)
- Birc5, Capn6, Cdc20, Col6a1, Ctsk, Cxcl10, Dbp, Mmp14, Mmp2, Ptn, Spp1, Tnc (PMID 26345256)
- Gsta1, Gsta2, Gsta4, Gstm1, Gstm2, Gstm3, Gsto1, Gstp1, Gstp2 (PMID 16128001)
- Ccl11, Ccl4, Csf3, Plpp1, Smpd1, Smpd2, Snca, Sptlc2 (PMID 36108500)
- Ccl2, Ccl3, Cxcl2, Fgf1, Hgf, Pdgfa, Tgfb1, Tnf (PMID 16324872)
- Duox1, Gdnf, Il19, Mpp4, Ptgs2, Sod2, Srxn1 (PMID 21688324)
- Glrx, Gpx3, Gpx4, Sod3, Txn2 (PMID 12732627)
- Abca1, Cyp46a1, Nqo1, Nr1h2 (PMID 27788593)
- Ctnnb1, Smad2, Smad3, Wnt1 (PMID 32462952)
- Gli1, Mtor, Shh, Smo (PMID 30744607)
- Atg5, Bax, Becn1 (PMID 30171970)
- Fos, Jun, Rela (PMID 29441825)
- Gclm, Gss, Hsf1 (PMID 31216030)
- Gnas, Serpina1b, Wt1 (PMID 16797015)
- Hoxaas3, Trappc13, Zfp672 (PMID 26824344)
- Mir195a, Mir669b, Mir669c (PMID 29071302)
- Rab26, Snap25, Syt1 (PMID 35430322)
- Avp, Crh (PMID 30744883)
- Edn1, Nox4 (PMID 21765237)
- Fbxo32, Trim63 (PMID 34811946)
- Fstl1, Mir21a (PMID 26758514)
- Gsr, Txnrd1 (PMID 12954614)
- Hif1a, Rac2 (PMID 36462643)
- Ifng, Mif (PMID 21801858)
- Irf3, Sting1 (PMID 34455893)
- Ldhb, Pgam1 (PMID 27111068)
- Mettl14, Mettl3 (PMID 34425375)
- Rbm3, S100a4 (PMID 35817254)
- Apod (PMID 18419796)
- Bcl2l11 (PMID 23620592)
- Calm1 (PMID 31368498)
- Cat (PMID 11728812)
- Cma1 (PMID 19969051)
- Col3a1 (PMID 24893116)
- Ftl1 (PMID 28542246)
- Hmox1 (PMID 11181820)
- Icam1 (PMID 36031164)
- Ifnb1 (PMID 32763286)
- Il17a (PMID 28600744)
- Il1b (PMID 23510834)
- Mir1892 (PMID 32741895)
- Mmp13 (PMID 26108578)
- Nfe2l2 (PMID 25579023)
- Nox1 (PMID 29273418)
- Prkn (PMID 31368586)
- Rgs20 (PMID 28366735)
- Sirt1 (PMID 26708779)
- Sirt6 (PMID 36356655)
- Slc7a11 (PMID 23085521)
- Tlr4 (PMID 23969119)
- Tlr9 (PMID 25304964)
- Tollip (PMID 33838153)
- Trf (PMID 24586289)
- Zfp326 (PMID 29627306)

Paraquat results in decreased expression of mRNA:
- Aprt, Atp1a2, Cd68, Cd8b1, Cdk8, Cdkn1a, Cdkn1c, Csnk1g2, Ctnnd2, Ddc, Dgkb, Dld, Eef1a2, Egln2, Eps8, Ergic2, Fads2, Gabbr1, Gart, Got2, Gpx1, Gtpbp1, H13, Hbb-b1, Hmgcl, Homer2, Hsd17b12, Hspb1, Kdm2a, Lyz2, Mapk10, Mia2, Mif, Mtor, Naca, Napg, Neu1, Nr1d2, Nrxn2, Ntrk2, Nxf1, Pex13, Pfkp, Phkg2, Pja1, Plac9, Ppp1ca, Ppp5c, Prdx2, Prkcd, Psmb3, Rnf6, Selenos, Serbp1, Sh3gl2, Smox, Sorbs1, SPIN, Spryd4, Sqle, Trpc4ap, Ttc9b, Ttr, Ubqln1, Uchl1, Usp7, Zfp318, Zmiz2, Zmym1 (PMID 21371552)
- Adcy8, Cdc42ep1, Cdh11, Cldn5, Crebzf, Cx3cr1, Cxcl12, Dleu2, Elovl7, Eomes, Fgfr2, Fos, Fus, Gab1, Gatad2b, Kcne2, Nr4a1, Nr4a2, Pcgf6, Serpinb1a, Serpinh1, Sfpq, Slco1c1, Sox10, Sox2, Tek, Thbd, Trim59, Tyro3, Ugt8a, Uncx (PMID 21463325)
- Cdhr4, Cebpd, Crlf2, Dmrta2, Egr4, Gpr27, H2ac20, H2ac6, H2bc9, Klf2, Loricrin, Mapk15, Marchf9, Neurod2, Nrtn, Otp, Pcp2, Pink1, Prkn, Prr7, Prrt1, Scand1, Tmem42, Tusc1, Vps37d, Zfp580 (PMID 22563483)
- Akt1, Ctsb, Ctsc, Ctsd, Ctsh, Dnajc3, Erbb3, Fn1, Gjb1, Gsr, Hpn, Myl6, Rxra, Sema4a, Serpina3m, Shoc2, Tle5, Ywhah (PMID 16797015)
- Brca2, Cdc25b, Cdk1, Eef2k, Il33, Lmnb1, Mdc1, Phf10, Pkmyt1, Ppp2r3a, Rbbp8, Stat1, Tlr2, Tnf (PMID 28012437)
- Cat, Gsta3, Lpin2, Nfe2l2, Pltp, Prdx1, Sftpb, Sftpd, Sod2, Sod3, Tgfb1, Timp2, Vegfa (PMID 17215068)
- Alox15, Aqr, Epx, Gpx2, Idh1, Lpo, Nos2, Nox4, Noxo1, Ptgs1 (PMID 21688324)
- Axin1, Ccnd1, Crtc2, Ctnnb1, Fzd1, Fzd4, Lef1, Myc, Tcf7l1 (PMID 30171970)
- Mir106b, Mir125a, Mir130a, Mir23a, Mir23b, Mir25, Mir29a (PMID 32741895)
- Axin2, Dvl2, Mpz, Tcf3, Tcf7 (PMID 27788593)
- Dynll1, Esrra, Gja1, Rrad, Vasp (PMID 12595580)
- Cdh1, Cyp1a1, Fmo3, Hpgd (PMID 35817254)
- Gas5, H2-Ea, Hoxa3, Srsf7 (PMID 26824344)
- Il10, PARK, Park7, Vps35 (PMID 36108500)
- Acan, Col2a1, Sox9 (PMID 26108578)
- Alkbh5, Atg4c, Fto (PMID 34425375)
- Becn1, Mir193a (PMID 30744607)
- Eno1, Hnrnph1 (PMID 27111068)
- Glrx2, Sod1 (PMID 12732627)
- Pfkfb3, Sgo1 (PMID 29627306)
- Bcl2 (PMID 25628599)
- Hmox1 (PMID 23603004)
- Mir122 (PMID 29071302)
- Mir140 (PMID 32462952)
- Mir17 (PMID 34364922)
- Nqo1 (PMID 30562684)
- Prdx6 (PMID 26447207)
- Pstk (PMID 25592138)
- Slc23a2 (PMID 22558179)
- Slc6a3 (PMID 20079141)

Paraquat results in increased expression of protein:
- Fis1, Gcg, Ndufb8, Opa1, Pyy, Uqcrfs1 (PMID 34811946)
- Fn1, Lcn2, Mmp2, Slpi, Spp1, Tnc (PMID 26345256)
- Casp1, Casp3, Nlrp3, Pycard, Txnip (PMID 29054699)
- Csf3, Cxcl1, Ifng, Mmp3, Nphs2 (PMID 26988026)
- Bad, Bax, Ddit3, Hspa5 (PMID 27442881)
- Atg12, Becn1, Mtor (PMID 22292029)
- Atg5, Lamp1, Map1lc3a (PMID 22982048)
- Avp, Crh, Nos1 (PMID 30744883)
- Cat, Hmox1, Sod1 (PMID 18620719)
- Ccn2, Fstl1, Rela (PMID 26758514)
- Csf2, Il1a, Il4 (PMID 28090784)
- Gli1, Shh, Smo (PMID 30744607)
- Myd88, Tlr2, Traf6 (PMID 27890776)
- Rab26, Snap25, Syt1 (PMID 35430322)
- Acta2, Cma1 (PMID 19969051)
- Atg7, Sqstm1 (PMID 27246695)
- Bak1, Bnip3 (PMID 18056701)
- Bsg, Cd47 (PMID 29287252)
- Ccl11, Ccl4 (PMID 36108500)
- Cdk8, Vim (PMID 38460002)
- Cdkn1a, H2ax (PMID 28012437)
- Ctnnb1, Wnt1 (PMID 32462952)
- Cxcl2, Tnf (PMID 16919916)
- Hif1a, Rac2 (PMID 36462643)
- Il1b, Tlr4 (PMID 23969119)
- Il6, Vegfa (PMID 24893116)
- Ldhb, Pgam1 (PMID 27111068)
- Pdk1, Pik3cb (PMID 38189626)
- Ppargc1a, Sirt1 (PMID 22563483)
- Rbm3, S100a4 (PMID 35817254)
- Atp2a2 (PMID 17979500)
- Bcl2l1 (PMID 16797015)
- Ccl20 (PMID 18441283)
- Cd86 (PMID 31299241)
- Dnm1l (PMID 28215578)
- Ftl1 (PMID 28542246)
- Gfap (PMID 21688324)
- Hk1 (PMID 38763349)
- Hspd1 (PMID 29441825)
- Igf1 (PMID 23898955)
- Il17a (PMID 28600744)
- Itgam (PMID 20609355)
- Map1lc3b (PMID 25092649)
- Mmp9 (PMID 21765237)
- Mpo (PMID 25461551)
- Mrc1 (PMID 34863858)
- Nfe2l2 (PMID 22983789)
- Nos2 (PMID 27919828)
- Pink1 (PMID 37028639)
- Prkaa2 (PMID 27324791)
- Ptgs2 (PMID 33737140)
- Selp (PMID 30562684)
- Sirt6 (PMID 36356655)
- Snca (PMID 11707429)
- Sting1 (PMID 34455893)
- Tgfb1 (PMID 21619834)
- Timp1 (PMID 23603004)
- Tlr9 (PMID 25304964)
- Tollip (PMID 33838153)

Paraquat results in decreased expression of protein:
- Axin1, Dvl2, Fzd1, Fzd4 (PMID 30171970)
- Ctnnb1, Hspd1, Mpz, Pmp22 (PMID 27788593)
- Eno1, Hnrnpa2b1, Hnrnph1, Tia1 (PMID 27111068)
- Cyp1a1, Fmo3, Hpgd (PMID 35817254)
- Cyp2d22, Slc18a2, Th (PMID 22334051)
- Gsr, Gstp1, Sod2 (PMID 21765237)
- Abca1, Nfkbia (PMID 28480221)
- Arg1, Mrc1 (PMID 31299241)
- Bcl2, Ppargc1a (PMID 28115273)
- Bdnf, Wasf2 (PMID 31174552)
- Cdk1, Lmnb1 (PMID 28012437)
- Igf1, Mki67 (PMID 34811946)
- Timp1, Timp2 (PMID 26988026)
- Aco1 (PMID 28542246)
- Cdh1 (PMID 34364922)
- Hmox1 (PMID 23603004)
- Il10 (PMID 18441283)
- Kit (PMID 20609355)
- Nfe2l2 (PMID 26758514)
- Pou5f1 (PMID 35511227)
- Prdx6 (PMID 26447207)
- Rbfox3 (PMID 38189626)
- Slc6a3 (PMID 17227438)
- Slc8a1 (PMID 17979500)
- Smn1 (PMID 19332122)
- Sqstm1 (PMID 25092649)
- Tomm20 (PMID 32540480)

Paraquat results in increased phosphorylation of protein:
- Creb1, Mapk1, Mapk14, Mapk3 (PMID 16797015)
- Prkaa1, Prkaa2, Tsc2, Ulk1 (PMID 25092649)
- Eif2s1, Nfkbia (PMID 27442881)
- Mapk8, Mapk9 (PMID 28215578)
- Mtor, Smad2 (PMID 30744607)
- Acaca (PMID 27324791)
- Akt1 (PMID 38189626)
- Gsk3b (PMID 24634145)
- Irak1 (PMID 33838153)
- Nfe2l2 (PMID 27788593)
- Prkd1 (PMID 21765237)
- Rela (PMID 16919916)
- Smad3 (PMID 32462952)
- Tbk1 (PMID 32763286)
- Trp53 (PMID 34811946)

Paraquat affects the expression of mRNA:
- G6pd2, Gstm5, Hmox1, Idh1, Mgst1, Pgd, Pmp22, Sod2 (PMID 27788593)
- Aurka, Ccl2, Mcm2, Mmp3 (PMID 26345256)
- Foxo3, Sod1 (PMID 29287252)
- Gpx2 (PMID 12732627)
- Mir380 (PMID 29071302)
- Sp3 (PMID 31368498)

Paraquat affects the splicing of exon:
- Apaf1, Atxn2, Cftr, Pip4p1, Plod2, Secisbp2, Smarcc2, Tcerg1, Tia1, Tial1, Uspl1 (PMID 27111068)

Paraquat results in increased activity of protein:
- Aco1 (PMID 15664434)
- Casp3 (PMID 28115273)
- Cat (PMID 10699569)
- Gpt (PMID 28077425)
- Hmox1 (PMID 26708779)
- Mpo (PMID 28090784)
- Txnrd1 (PMID 17229725)

Paraquat results in increased expression of:
- Arl6ip5, Polb, Trp53, Xrcc1 (PMID 28428137)
- Tgfb1, Tnf (PMID 27014807)
- Mt1 (PMID 25496228)

Paraquat results in increased expression of mRNA alternative form:
- Eno2, Hnrnpa2b1, Hnrnpd (PMID 17064354)
- Pdgfra, Stat3 (PMID 17215068)
- Mkln1 (PMID 38460002)
- Secisbp2 (PMID 27111068)

Paraquat affects the localization of protein:
- Irf3 (PMID 32763286)
- Ncf1 (PMID 38189626)
- Ncf2 (PMID 17662968)
- Nfe2l2 (PMID 30562684)
- Rela (PMID 23510834)
- Sod1 (PMID 15034941)
- Sting1 (PMID 34455893)

Paraquat results in decreased activity of protein:
- Casp3, Dao, Lct (PMID 34811946)
- Ace (PMID 12161173)
- Cat (PMID 16195250)
- Ctsb (PMID 28182653)

Paraquat affects the expression of protein:
- Nfe2l2, Th (PMID 28428137)
- Becn1 (PMID 30744607)
- Il10 (PMID 28090784)
- Sirt1 (PMID 26935021)
- Sp3 (PMID 31368498)

Paraquat results in increased expression of protein modified form:
- Casp3, Casp9, Eif2ak3 (PMID 27442881)
- Irak4, Rela (PMID 28363843)
- Casp1 (PMID 29054699)

Paraquat results in increased secretion of protein:
- Il18, Il1b (PMID 25338942)
- Il6, Tnf (PMID 29441825)
- Ifnb1 (PMID 32763286)
- Lcn2 (PMID 33838153)

Paraquat results in decreased phosphorylation of protein:
- Mtor, Ulk1 (PMID 25092649)
- Akt1 (PMID 30744607)
- Gsk3b (PMID 30171970)

Paraquat results in increased cleavage of protein:
- Casp1, Gsdmd (PMID 38237652)
- Casp3, Parp1 (PMID 21300143)

Paraquat results in increased methylation of mRNA:
- Copg1, Sec31a, Stat3, Uba7 (PMID 34425375)

Paraquat affects the phosphorylation of protein:
- Akt1, Mapk1, Mapk3 (PMID 28428137)

Paraquat affects the activity of protein:
- Cat, Hmox1 (PMID 26935021)

Paraquat results in decreased expression of:
- Gata3 (PMID 25496228)
- Mir380 (PMID 31368498)

Paraquat results in decreased methylation of mRNA:
- Polr1c, Psmd1 (PMID 34425375)

Paraquat results in increased expression of protein alternative form:
- Lamp2 (PMID 29950142)

Paraquat results in increased degradation of protein:
- Nfkbia (PMID 16919916)

Paraquat results in decreased stability of protein mutant form:
- Sirt6 (PMID 31216030)

Interactions in context:
- [Maneb co-treated with Paraquat] results in decreased expression of AAK1 mRNA (PMID 36117858)
- [Maneb co-treated with Paraquat] results in decreased expression of AASS mRNA (PMID 36117858)
- [Maneb co-treated with Paraquat] results in decreased expression of ABAT mRNA (PMID 36117858)
- T0901317 inhibits the reaction [Paraquat results in decreased expression of ABCA1 protein] (PMID 28480221)
- [Maneb co-treated with Paraquat] results in decreased expression of ABCA2 mRNA (PMID 36117858)
- [Maneb co-treated with Paraquat] results in decreased expression of ABCA5 mRNA (PMID 36117858)
- [ABCB1A gene mutant form results in increased susceptibility to Paraquat] which results in increased expression of HAVCR1 mRNA (PMID 25015657)
- [ABCB1A gene mutant form results in increased susceptibility to Paraquat] which results in increased expression of LCN2 mRNA (PMID 25015657)
- [ABCB1A gene mutant form results in increased susceptibility to Paraquat] which results in increased expression of NQO1 mRNA (PMID 25015657)
- ABCB1A protein results in increased export of and results in decreased susceptibility to Paraquat (PMID 25015657)
- [ABCB1B gene mutant form results in increased susceptibility to Paraquat] which results in increased expression of HAVCR1 mRNA (PMID 25015657)
- [ABCB1B gene mutant form results in increased susceptibility to Paraquat] which results in increased expression of LCN2 mRNA (PMID 25015657)
- [ABCB1B gene mutant form results in increased susceptibility to Paraquat] which results in increased expression of NQO1 mRNA (PMID 25015657)
- ABCB1B protein results in increased export of and results in decreased susceptibility to Paraquat (PMID 25015657)
- [Maneb co-treated with Paraquat] results in decreased expression of ABCD2 mRNA (PMID 36117858)
- [Maneb co-treated with Paraquat] results in increased expression of ABHD8 mRNA (PMID 36117858)
- [Maneb co-treated with Paraquat] results in decreased expression of ABI2 mRNA (PMID 36117858)
- [Maneb co-treated with Paraquat] results in increased expression of ABI3BP mRNA (PMID 36117858)
- [Maneb co-treated with Paraquat] results in increased expression of ABLIM2 mRNA (PMID 36117858)
- [Maneb co-treated with Paraquat] results in decreased expression of ACADS mRNA (PMID 23963992)
- Melatonin inhibits the reaction [[Maneb co-treated with Paraquat] results in decreased expression of ACADS mRNA] (PMID 23963992)
- Silymarin inhibits the reaction [[Maneb co-treated with Paraquat] results in decreased expression of ACADS mRNA] (PMID 23963992)
- [Maneb co-treated with Paraquat] results in decreased expression of ACE mRNA (PMID 36117858)
- pimagedine inhibits the reaction [Paraquat results in decreased activity of ACE protein] (PMID 12161173)
- [LRRK2 protein mutant form co-treated with Maneb co-treated with Paraquat] results in decreased expression of ACHE mRNA (PMID 23017109)
- [GCLM gene mutant form results in increased susceptibility to Paraquat] which results in decreased activity of ACO2 protein (PMID 23704229)
- [Paraquat co-treated with Maneb] results in decreased expression of ACO2 mRNA (PMID 18386188)
- [Maneb co-treated with Paraquat] results in decreased expression of ACSL4 mRNA (PMID 36117858)
- [Maneb co-treated with Paraquat] results in increased expression of ACT1 protein (PMID 23562983)
- ADIPOQ protein inhibits the reaction [Paraquat results in increased expression of ACTA2 mRNA] (PMID 25945502)
- enterotoxin C, staphylococcal analog inhibits the reaction [Paraquat results in increased expression of ACTA2 mRNA] (PMID 26099602)
- Fingolimod Hydrochloride inhibits the reaction [Paraquat results in increased expression of ACTA2 mRNA] (PMID 24893116)
- Fingolimod Hydrochloride inhibits the reaction [Paraquat results in increased expression of ACTA2 protein] (PMID 24893116)
- MIR193A mRNA inhibits the reaction [Paraquat results in increased expression of ACTA2 protein] (PMID 30744607)
- MKLN1 mRNA alternative form affects the reaction [Paraquat results in increased expression of ACTA2 protein] (PMID 38460002)
- pirfenidone inhibits the reaction [Paraquat results in increased expression of ACTA2 mRNA] (PMID 29273418)
- plant extract, Puerariae Radix inhibits the reaction [Paraquat results in increased expression of ACTA2 protein] (PMID 26758514)
- sodium boranocarbonate inhibits the reaction [Paraquat results in increased expression of ACTA2 protein] (PMID 33737140)
- tetramethylpyrazine inhibits the reaction [Paraquat results in increased expression of ACTA2 protein] (PMID 30744607)
- thymoquinone inhibits the reaction [Paraquat results in increased expression of ACTA2 mRNA] (PMID 27375216)
- tricarbonylchloro(glycinato)ruthenium(II) inhibits the reaction [Paraquat results in increased expression of ACTA2 protein] (PMID 33737140)
- Xuebijing inhibits the reaction [Paraquat results in increased expression of ACTA2 protein] (PMID 32462952)
- [Maneb co-treated with Paraquat] results in decreased expression of ACTL6B mRNA (PMID 36117858)
- [Maneb co-treated with Paraquat] results in decreased expression of ADAL mRNA (PMID 36117858)
- [Maneb co-treated with Paraquat] results in decreased expression of ADAM11 mRNA (PMID 36117858)
- [Paraquat co-treated with Maneb] affects the expression of ADAM22 mRNA (PMID 22563483)
- [Maneb co-treated with Paraquat] results in increased expression of ADAR mRNA (PMID 36117858)
- [Maneb co-treated with Paraquat] results in decreased expression of ADCY2 mRNA (PMID 36117858)
- ADCYAP1 protein results in decreased susceptibility to Paraquat (PMID 23500093)
- [Maneb co-treated with Paraquat] results in decreased expression of ADGRB1 mRNA (PMID 23017109)
- [Maneb co-treated with Paraquat] results in increased expression of ADGRB2 mRNA (PMID 36117858)
- [Paraquat co-treated with Maneb] results in decreased expression of ADGRG1 mRNA (PMID 18386188)
- [Maneb co-treated with Paraquat] results in increased expression of ADGRL3 mRNA (PMID 36117858)
- ADIPOQ protein inhibits the reaction [Paraquat results in increased expression of CCN2 mRNA] (PMID 25945502)
- ADIPOQ protein inhibits the reaction [Paraquat results in increased expression of MMP9 protein] (PMID 25945502)
- ADIPOQ protein inhibits the reaction [Paraquat results in increased expression of TGFB1 mRNA] (PMID 25945502)
- ADIPOQ protein inhibits the reaction [Paraquat results in increased expression of TIMP1 protein] (PMID 25945502)
- [Maneb co-treated with Paraquat] results in decreased expression of ADM mRNA (PMID 36117858)
- [SNCA protein co-treated with Maneb co-treated with Paraquat] results in decreased expression of ADORA1 mRNA (PMID 23017109)
- [Maneb co-treated with Paraquat] results in decreased expression of ADORA2A mRNA (PMID 36117858)
- [Maneb co-treated with Paraquat] results in decreased expression of AFF3 mRNA (PMID 36117858)
- [Maneb co-treated with Paraquat] results in decreased expression of AFG3L2 mRNA (PMID 36117858)
- [Paraquat co-treated with Maneb] affects the expression of AGO3 mRNA (PMID 22563483)
- acetovanillone inhibits the reaction [[Maneb co-treated with Paraquat] results in increased expression of AIF1 protein] (PMID 28202386)
- Glyburide inhibits the reaction [[Paraquat co-treated with Maneb] results in increased expression of AIF1 protein] (PMID 32375810)
- [Maneb co-treated with Paraquat] results in increased expression of AIF1 protein (PMID 28202386)
- [MTHFR gene polymorphism affects the susceptibility to Paraquat] which results in increased expression of AIF1 protein (PMID 30726997)
- [Paraquat co-treated with Maneb] results in increased expression of AIF1 protein (PMID 32375810)
- [Maneb co-treated with Paraquat] results in decreased expression of AJAP1 mRNA (PMID 36117858)
- [Maneb co-treated with Paraquat] results in decreased expression of AK5 mRNA (PMID 36117858)
- [Paraquat co-treated with Maneb] results in decreased expression of AKR1B1 mRNA (PMID 18386188)
- [ATG7 protein affects the susceptibility to Paraquat] which affects the expression of AKR1C3 mRNA (PMID 28012437)
- AKT1 protein affects the reaction [Paraquat results in decreased expression of BCL2 protein] (PMID 28115273)
- AKT1 protein affects the reaction [Paraquat results in increased activity of CASP3 protein] (PMID 28115273)
- AKT1 protein affects the reaction [Paraquat results in increased expression of BAX protein] (PMID 28115273)
- ARL6IP5 protein affects the reaction [Paraquat affects the phosphorylation of AKT1 protein] (PMID 28428137)
- [Maneb co-treated with Paraquat] results in decreased expression of AKT1 mRNA (PMID 23963992)
- Melatonin inhibits the reaction [[Maneb co-treated with Paraquat] results in decreased expression of AKT1 mRNA] (PMID 23963992)
- MIR193A mRNA inhibits the reaction [Paraquat results in decreased phosphorylation of AKT1 protein] (PMID 30744607)
- Paraquat results in increased expression of and results in decreased phosphorylation of AKT1 protein (PMID 34863858)
- Paraquat results in increased expression of and results in increased phosphorylation of AKT1 protein (PMID 23898955)
- Silymarin inhibits the reaction [[Maneb co-treated with Paraquat] results in decreased expression of AKT1 mRNA] (PMID 23963992)
- tetramethylpyrazine inhibits the reaction [Paraquat results in decreased expression of AKT1 mRNA] (PMID 30744607)
- tetramethylpyrazine inhibits the reaction [Paraquat results in decreased phosphorylation of AKT1 protein] (PMID 30744607)
- AKT2 protein affects the reaction [Paraquat results in decreased expression of PPARGC1A protein] (PMID 28115273)
- AKT2 protein affects the reaction [Paraquat results in increased expression of NFE2L2 protein] (PMID 28115273)
- AKT2 protein results in increased susceptibility to Paraquat (PMID 28115273)
- [Paraquat co-treated with Maneb] affects the expression of ALAS2 mRNA (PMID 22563483)
- [Maneb co-treated with Paraquat] results in decreased expression of ALDH5A1 mRNA (PMID 23963992)
- Melatonin inhibits the reaction [[Maneb co-treated with Paraquat] results in decreased expression of ALDH5A1 mRNA] (PMID 23963992)
- Silymarin inhibits the reaction [[Maneb co-treated with Paraquat] results in decreased expression of ALDH5A1 mRNA] (PMID 23963992)
- [Paraquat co-treated with Maneb] results in decreased expression of ALDOC mRNA (PMID 18386188)
- Acetylcysteine inhibits the reaction [Paraquat results in decreased expression of ALKBH5 mRNA] (PMID 34425375)
- APOD protein affects the reaction [Paraquat results in decreased expression of ALOX15 mRNA] (PMID 21688324)
- Paraquat affects the reaction [APOD protein affects the expression of ALOX15 mRNA] (PMID 21688324)
- [Maneb co-treated with Paraquat] results in decreased expression of ALS2 mRNA (PMID 36117858)
- [Maneb co-treated with Paraquat] results in decreased expression of AMIGO2 mRNA (PMID 36117858)
- [Paraquat co-treated with Maneb] affects the expression of AMN mRNA (PMID 22563483)
- [Maneb co-treated with Paraquat] results in decreased expression of AMPD3 mRNA (PMID 36117858)
- [Maneb co-treated with Paraquat] results in decreased expression of ANGEL1 mRNA (PMID 36117858)
- [Maneb co-treated with Paraquat] results in decreased expression of ANKRD13D mRNA (PMID 36117858)
- [Maneb co-treated with Paraquat] results in decreased expression of ANKRD26 mRNA (PMID 36117858)
- [Maneb co-treated with Paraquat] results in decreased expression of ANKS1B mRNA (PMID 36117858)
- [Maneb co-treated with Paraquat] results in decreased expression of ANO3 mRNA (PMID 36117858)
- [Paraquat co-treated with Maneb] results in decreased expression of AP3B2 mRNA (PMID 18386188)
- [Paraquat co-treated with Maneb] results in decreased expression of AP3D1 mRNA (PMID 18386188)
- [SNCA protein co-treated with Maneb co-treated with Paraquat] results in decreased expression of APBB1 mRNA (PMID 23017109)
- APEX1 gene mutant form results in increased susceptibility to Paraquat (PMID 11454706)
- APOD protein affects the reaction [Paraquat results in decreased expression of AQR mRNA] (PMID 21688324)
- APOD protein affects the reaction [Paraquat results in decreased expression of CDH11 mRNA] (PMID 21463325)
- APOD protein affects the reaction [Paraquat results in decreased expression of CLDN5 mRNA] (PMID 21463325)
- APOD protein affects the reaction [Paraquat results in decreased expression of ELOVL7 mRNA] (PMID 21463325)
- APOD protein affects the reaction [Paraquat results in decreased expression of EOMES mRNA] (PMID 21463325)
- APOD protein affects the reaction [Paraquat results in decreased expression of EPX mRNA] (PMID 21688324)
- APOD protein affects the reaction [Paraquat results in decreased expression of GAB1 mRNA] (PMID 21688324)
- APOD protein affects the reaction [Paraquat results in decreased expression of GPX2 mRNA] (PMID 21688324)
- APOD protein affects the reaction [Paraquat results in decreased expression of IDH1 mRNA] (PMID 21688324)
- APOD protein affects the reaction [Paraquat results in decreased expression of LPO mRNA] (PMID 21688324)
- APOD protein affects the reaction [Paraquat results in decreased expression of NOS2 mRNA] (PMID 21688324)
- APOD protein affects the reaction [Paraquat results in decreased expression of NOX4 mRNA] (PMID 21688324)
- APOD protein affects the reaction [Paraquat results in decreased expression of NOXO1 mRNA] (PMID 21688324)
- APOD protein affects the reaction [Paraquat results in decreased expression of PTGS1 mRNA] (PMID 21688324)
- APOD protein affects the reaction [Paraquat results in decreased expression of SOX10 mRNA] (PMID 21463325)
- APOD protein affects the reaction [Paraquat results in decreased expression of TYRO3 mRNA] (PMID 21463325)
- APOD protein affects the reaction [Paraquat results in decreased expression of UGT8A mRNA] (PMID 21463325)
- APOD protein affects the reaction [Paraquat results in increased expression of DUOX1 mRNA] (PMID 21688324)
- APOD protein affects the reaction [Paraquat results in increased expression of GDNF mRNA] (PMID 21688324)
- APOD protein affects the reaction [Paraquat results in increased expression of GFAP protein] (PMID 21688324)
- APOD protein affects the reaction [Paraquat results in increased expression of GPX3 mRNA] (PMID 21688324)
- APOD protein affects the reaction [Paraquat results in increased expression of IL19 mRNA] (PMID 21688324)
- APOD protein affects the reaction [Paraquat results in increased expression of MPP4 mRNA] (PMID 21688324)
- APOD protein affects the reaction [Paraquat results in increased expression of PTGS2 mRNA] (PMID 21688324)
- APOD protein affects the reaction [Paraquat results in increased expression of SOD2 mRNA] (PMID 21688324)
- APOD protein affects the reaction [Paraquat results in increased expression of SOD3 mRNA] (PMID 21688324)
- APOD protein affects the reaction [Paraquat results in increased expression of SOX4 mRNA] (PMID 21463325)
- APOD protein affects the reaction [Paraquat results in increased expression of SRXN1 mRNA] (PMID 21688324)
- APOD protein affects the susceptibility to Paraquat (PMID 21688324)
- [APOD protein affects the susceptibility to Paraquat] which affects the expression of PRKCD mRNA (PMID 21463325)
- APOD protein inhibits the reaction [Paraquat results in decreased activity of CTSB protein] (PMID 28182653)
- APOD protein results in decreased susceptibility to Paraquat (PMID 18419796)
- Paraquat affects the reaction [APOD protein affects the expression of HMOX1 protein] (PMID 21688324)
- Paraquat affects the reaction [APOD protein affects the expression of SOD2 protein] (PMID 21688324)
- [Paraquat co-treated with APOD gene mutant form] results in increased expression of NOS2 mRNA (PMID 21688324)
- [Maneb co-treated with Paraquat] results in decreased expression of ARC mRNA (PMID 36117858)
- [Maneb co-treated with Paraquat] results in decreased expression of ARF3 mRNA (PMID 36117858)
- [Paraquat co-treated with Maneb] results in decreased expression of ARF3 mRNA (PMID 18386188)
- Glyburide inhibits the reaction [[Maneb co-treated with Paraquat] results in increased expression of ARG1 mRNA] (PMID 34052309)
- [Maneb co-treated with Paraquat] results in increased expression of ARG1 mRNA (PMID 34052309)
- [Paraquat co-treated with Maneb] results in increased expression of ARG1 mRNA (PMID 29568078, 32375810)
- [Maneb co-treated with Paraquat] results in decreased expression of ARHGAP26 mRNA (PMID 36117858)
- [Maneb co-treated with Paraquat] results in decreased expression of ARHGAP32 mRNA (PMID 36117858)
- [Maneb co-treated with Paraquat] results in decreased expression of ARHGAP44 mRNA (PMID 36117858)
- [Maneb co-treated with Paraquat] results in decreased expression of ARL5A mRNA (PMID 36117858)
- ARL6IP5 protein affects the reaction [Paraquat affects the expression of NFE2L2 protein] (PMID 28428137)
